CHUK-IKBKB-IKBKG complex

Organism: Homo sapiens

Subunits:
Inhibitor of nuclear factor kappa-B kinase subunit alpha (CHUK, UniProt O15111), EC 2.7.11.10. Acts as part of the IKK complex in the conventional pathway of NF-kappa-B activation and phosphorylates inhibitors of NF-kappa-B thus leading to the dissociation of the inhibitor/NF- kappa-B complex and ultimately the degradation of the inhibitor. As part of the non-canonical pathway of NF-kappa-B activation, the MAP3K14-activated CHUK/IKKA homodimer phosphorylates NFKB2/p100 associated with RelB, inducing its proteolytic processing to NFKB2/p52 and the formation of NF-kappa-B RelB-p52 complexes. Also phosphorylates NCOA3. Phosphorylates 'Ser-10' of histone H3 at NF- kappa-B-regulated promoters during inflammatory responses triggered by cytokines
Inhibitor of nuclear factor kappa-B kinase subunit beta (IKBKB, UniProt O14920), EC 2.7.11.10. Acts as part of the IKK complex in the conventional pathway of NF-kappa-B activation and phosphorylates inhibitors of NF-kappa-B thus leading to the dissociation of the inhibitor/NF- kappa-B complex and ultimately the degradation of the inhibitor. Also phosphorylates NCOA3
NF-kappa-B essential modulator (IKBKG, UniProt Q9Y6K9). Regulatory subunit of the IKK core complex which phosphorylates inhibitors of NF-kappa-B thus leading to the dissociation of the inhibitor/NF-kappa-B complex and ultimately the degradation of the inhibitor. Its binding to scaffolding polyubiquitin seems to play a role in IKK activation by multiple signaling receptor pathways. However, the specific type of polyubiquitin recognized upon cell stimulation (either 'Lys-63'-linked or linear polyubiquitin) and its functional importance is reported conflictingly. Also considered to be a mediator for TAX activation of NF-kappa-B. Could be implicated in NF-kappa-B-mediated protection from cytokine toxicity. Essential for viral activation of IRF3. Involved in TLR3- and IFIH1-mediated antiviral innate response; this function requires 'Lys-27'-linked polyubiquitination.

Regulation:
LPS Receptor Complex activates (+) CHUK-IKBKB-IKBKG complex
CHUK-IKBKB-IKBKG complex activates (+) NFKB1,NFKBIA,RELA Complex with Phosphate